hydroxystrychnine O-methyltransferase
KEGG ortholog K27787
Symbol: OMT
EC: 2.1.1.397

## Reactions catalysed
10-Hydroxystrychnine + S-Adenosyl-L-methionine <=> beta-Colubrine + S-Adenosyl-L-homocysteine (R13339)
11-Demethylbrucine <=> Brucine (R13341)

## Pathways
Indole alkaloid biosynthesis (map00901)
Metabolic pathways (map01100)
Biosynthesis of secondary metabolites (map01110)

## Functional classification
Enzymes > 2. Transferases > 2.1  Transferring one-carbon groups > 2.1.1  Methyltransferases > 2.1.1.397  hydroxystrychnine O-methyltransferase

## References
Hong B et al. Biosynthesis of strychnine. Nature 607:617-622 (2022) PMID:35794473
